STAP1: innate immunity interactions
Curated in InnateDB. Organism: Homo sapiens.

STAP1 interacts with EGR1 (physical association; STAP1 dna). chromatin immunoprecipitation assay, prostate cancer cell line, PMID 19032775